calonectrin biosynthesis

10 reactions in ModelSEED biochemistry, ordered through shared intermediates.

1. trans,trans-farnesyl-diphosphate diphosphate-lyase (cyclizing, trichodiene-forming) (rxn01657): Farnesyldiphosphate => PPi + Trichodiene. EC 4.2.3.6
2. unnamed reaction (rxn42211): O2 + Trichodiene + Reduced flavin <=> H2O + H+ + Flavin + 2-hydroxy trichodiene
3. unnamed reaction (rxn48495): O2 + Reduced flavin + 2-hydroxy trichodiene <=> H2O + H+ + Flavin + 12,13-epoxy-9,10-trichoene-2-ol
4. 12,13-epoxi-9,10-trichoene-2-ol 11-hydroxylase (rxn41706): O2 + Reduced flavin + 12,13-epoxy-9,10-trichoene-2-ol <=> H2O + H+ + Flavin + isotrichodiol. EC 1.14.4.-
5. unnamed reaction (rxn46306): O2 + Reduced flavin + isotrichodiol <=> H2O + H+ + Flavin + isotrichotriol
6. unnamed reaction (rxn40573): trichotriol => 2 H2O + 3-hydroxytrichothecene
7. isotrichodermol acetyltransferase (rxn42892): Acetyl-CoA + 3-hydroxytrichothecene <=> CoA + isotrichodermin
8. unnamed reaction (rxn41739): O2 + Reduced flavin + isotrichodermin <=> H2O + H+ + Flavin + 15-O-deacetylcalonectrin
9. unnamed reaction (rxn44009): Acetyl-CoA + 15-O-deacetylcalonectrin <=> CoA + calonectrin
10. unnamed reaction (rxn48482): trichotriol => H2O + isotrichotriol. dG'0 -13.5 +/- 0.7 kcal/mol (eQuilibrator)

Classes: Sesquiterpenoid Biosynthesis; Terpenoid Biosynthesis; Secondary Metabolite Biosynthesis

Contained in: superpathway of trichothecene biosynthesis